IolR regulon
Thermotoga naphthophila RKU-10, RegPrecise 3

Biological process: Inositol utilization
Regulator family: ROK
Regulator locus tag: Tnap_0203
Regulog: IolR - Thermotogales
Regulator type: Transcription factor
Regulation mode: repressor
Size: 6 genes in 1 operons
Method: comparative genomics reconstruction; positions are relative to the first gene's start codon

Regulated operons:
Operon iolR-iolM-iolN-iolG-iolK-iolO
  Site: GTTGGTTAGTAAATGAAAACAAA at -40 (score 6.3)
  iolR (Tnap_0203): Regulator of myo-inositol utilization InoR, ROK family
  iolM (Tnap_0204): Inosose dehydrogenase
  iolN (Tnap_0205): Keto-inosose hydrolase
  iolG (Tnap_0206): Myo-inositol 2-dehydrogenase 1 (EC 1.1.1.18)
  iolK (Tnap_0207): Novel inositol-related kinase, PfkB family (EC 2.7.1.12)
  iolO (Tnap_0208): 5-keto-L-gluconate epimerase
